Pathway: peptidoglycan recycling
Organism: Proteus mirabilis (strain HI4320)

Class: Cell wall biogenesis

Member: Anhydro-N-acetylmuramic acid kinase, gene anmK (PMI1388), UniProt B4EWL8, EC 2.7.1.170
  1,6-anhydro-N-acetyl-beta-muramate + ATP + H2O = N-acetyl-D-muramate 6-phosphate + ADP + H(+) [RHEA:24952]
  Evidence for the pathway: by sequence model
Member: Beta-hexosaminidase, gene nagZ (PMI0873), UniProt B4EVE7, EC 3.2.1.52
  Hydrolysis of terminal non-reducing N-acetyl-D-hexosamine residues in N-acetyl-beta-D-hexosaminides.
  Location: Cytoplasm
  Evidence for the pathway: by sequence model
